Pathway: L-glutamate biosynthesis via GLT pathway
Organism: Zea mays (Maize)

Class: Amino-acid biosynthesis

Sub-pathway: L-glutamate from 2-oxoglutarate and L-glutamine (ferredoxin route)
Step 1 of 1: Ferredoxin-dependent glutamate synthase, chloroplastic, gene GLSF, UniProt P23225, EC 1.4.7.1
  2 oxidized [2Fe-2S]-[ferredoxin] + 2 L-glutamate = L-glutamine + 2 reduced [2Fe-2S]-[ferredoxin] + 2-oxoglutarate + 2 H(+) [RHEA:12128]
  Cofactors: [3Fe-4S] cluster, FAD, FMN
  Location: Plastid, chloroplast stroma
